Organisms with evidence: Arabidopsis thaliana, Homo sapiens
Source: MetaCyc

Reactions in order:
1. acetyl-CoA + putrescine => N-acetylputrescine + coenzyme A + H+ (EC 2.3.1.57)
   enzyme: putrescine N-acetyltransferase [Arabidopsis thaliana], encoded by NATA1 (At2g39030)
   enzyme: putrescine acetyltransferase, gene not recorded
2. N-acetylputrescine + H2O + oxygen => 4-acetamidobutanal + ammonium + hydrogen peroxide (EC 1.4.3.4)
   enzyme: N-acetylputrescine oxidase [Homo sapiens], encoded by MAOB (P27338); cofactors: FAD
3. 4-acetamidobutanal + H2O + NAD+ => 4-acetamidobutanoate + NADH + 2 H+ (EC 1.2.1.3)
   enzyme: 4-acetamidobutanal dehydrogenase [Homo sapiens], encoded by ALDH3A2 (P51648); located in peroxisomal membrane, endoplasmic reticulum
   enzyme: 4-acetamidobutanal dehydrogenase [Homo sapiens], encoded by ALDH2 (P05091)
4. 4-acetamidobutanoate + H2O => 4-aminobutanoate + acetate (EC 3.5.1.63)
   enzyme: 4-acetamidobutyrate deacetylase, gene not recorded (protein 4-acetamidobutyrate deacetylase monomer)

Genes (4): NATA1, MAOB, ALDH3A2, ALDH2

The pathway described above is: putrescine degradation III

Identifier: PWY-0
Pathway class: Putrescine Degradation
Expected taxonomic range: Mammalia
